3-Amino-4,7-dihydroxycoumarin (cpd09212) in ModelSEED biochemistry

formula C9H6NO4, charge -1, mass 192.0; SMILES Nc1c([O-])c2ccc(O)cc2oc1=O; InChIKey QVNNPTBCHMRANE-UHFFFAOYSA-M

Synonyms: 3-amino-4,7-dihydroxy-coumarin; 3-amino-4-hydroxy-2-oxo-2H-chromen-7-olate; 3-amino-4-hydroxycoumarin-7-olate

KEGG C12468; MetaCyc CPD-15422; ChEBI 74156

Formed in:
- 2-Hydroxy-beta-keto-L-tyrosyl-[pcp] <=> 3-Amino-4,7-dihydroxycoumarin (rxn07164)
- 2-OH-beta-keto-Tyr-S-NovH <=> H+ + 3-Amino-4,7-dihydroxycoumarin + ACP (rxn42325)
Consumed in:
- Cl- + 3-Amino-4,7-dihydroxycoumarin <=> H+ + 3-Amino-4,7-dihydroxy-8-chlorocoumarin (rxn04583)
- 3-Amino-4,7-dihydroxycoumarin <=> 3-Amino-4,7-dihydroxy-8-chlorocoumarin (rxn07165)
- ATP + 3-Amino-4,7-dihydroxycoumarin + 3-Methylpyrrole-2,4-dicarboxylic acid <=> PPi + AMP + 5-[[(4,7-Dihydroxy-2-oxo-2H-1-benzopyran-3-yl)amino]carbonyl]-4-methyl-1H-pyrrole-3-carboxylate (rxn39770)
- ATP + 2 S-Adenosyl-L-methionine + 3-Amino-4,7-dihydroxycoumarin + 5-[[(4,7-Dihydroxy-2-oxo-2H-1-benzopyran-3-yl)amino]carbonyl]-4-methyl-1H-pyrrole-3-carboxylate => PPi + AMP + 2 S-Adenosyl-homocysteine + 2 H+ + Coumermic acid (rxn39771)
- ATP + 3-Dimethylallyl-4-hydroxybenzoate + 3-Amino-4,7-dihydroxycoumarin <=> PPi + AMP + 8-Demethylnovobiocic acid (rxn40247, EC 6.3.1.15)